Ligand: UH-AH 37
Type: synthetic organic

Targets:
M2 receptor [CHRM2] (antagonist, non-selective; pKi 7.3-7.4; human; PMID 2043926, 9671109)
M3 receptor [CHRM3] (antagonist, non-selective; pKi 8.1-8.2; human; PMID 2043926, 9671109)
M4 receptor [CHRM4] (antagonist, non-selective; pKi 8.3-8.4; human; PMID 2043926, 9671109)
M5 receptor [CHRM5] (antagonist, non-selective; pKi 8.3; human; PMID 2043926, 9671109)